# SLC9A1
Type: protein
Organism: Homo sapiens
Identifier: P19634
Protein name: Sodium/hydrogen exchanger 1

Targets:
1. SLC9A1 up-regulates the quantity of sodium(1+) (chemical) by relocalization. PMID 31507243
2. SLC9A1 down-regulates the quantity of hydron (chemical) by relocalization. PMID 31507243